Metabolic diversity in sweet potato (Ipomoea batatas, Lam.) leaves and storage roots
Metabolic diversity in sweet potato (Ipomoea batatas, Lam.) leaves and storage roots. Margit Drapal, et al. Hortic Res. 2019;6:2. PMC6312539, F1

The colouration of the metabolites indicates where the metabolite was detected in leaf material (green), storage roots (orange) or both tissues (grey)
